Immunogenic Cell Death, DAMPs and Prothymosin A as a Putative Anticancer Immune Response Biomarker
Immunogenic Cell Death, DAMPs and Prothymosin α as a Putative Anticancer Immune Response Biomarker. Anastasios I. Birmpilis, et al. Cells. 2022 May;11(9):1415. PMC9102069, F2

An overview of ICD mechanisms and key regulatory molecules. The main ICD modalities shown are apoptosis and necroptosis (A), ferroptosis (B), parthanatos (C), and pyroptosis (D). Arrows indicate the pathway flow and the relative regulatory molecules. AIF, apoptosis-inducing factor; ASC, apoptosis-associated speck-like protein containing a CARD; BAK, Bcl-2 homologous antagonist killer; BAX, Bcl-2-like protein 4; FADD, FAS-associated death domain protein; GPX4, glutathione peroxidase 4; MLKL, mixed lineage kinase domain-like pseudokinase; NLRs, NOD-like receptors; PARP1, poly(ADP-ribose) polymerase-1; RIPK, receptor-interacting protein kinase; ROS, reactive oxygen species; TLR, Toll-like receptor; and TRADD, tumor necrosis factor receptor type 1-associated death domain protein.

Text mining of the figure suggests these Homo sapiens genes: MLKL, BID, BAX
Text mining of the figure suggests these Mus musculus genes: Mlkl, Bid, Bax
